# YAP1
Organism: Homo sapiens

Complexes listed under this subunit:
- YAP1, WBP1 [PDB; PDB:1jmq, PDB:1k5r]
- SMAD7, YAP1 [PDB; PDB:2ltv, PDB:2ltw]
- WWTR1-YAP1 complex: YAP1, WWTR1 [CORUM; PMID 16332960]
- TEAD3-YAP DNA-protein complex: YAP1, TEAD3 [Compleat; PMID 11358867]
- TEAD2-YAP DNA-protein complex: YAP1, TEAD2 [Compleat; PMID 11358867]
- TEAD1-YAP DNA-protein complex: TEAD1 x2, YAP1 x2 [Compleat, ComplexPortal, PDB; PMID 11358867, 14755292, 30903741; PDB:4re1, PDB:3kys, PDB:6hil, PDB:9fza]
- TEAD4-YAP DNA-protein complex: YAP1 x2, TEAD4 x2 [Compleat, PDB; PMID 11358867; PDB:6q2x, PDB:6gec, PDB:6geg, PDB:6gee, PDB:5oaq, PDB:6ge5, PDB:6ge4, PDB:8a8r]